Thiophene-2-carboxylate degradation pathway (EAWAG Biocatalysis/Biodegradation Database)

Thiophene-2-Carboxylate (an/aerobic) Pathway Map
Thiophene-based compounds are relatively abundant in the environment. They can comprise 1-3% of crude petroleum, and they also have specialty uses as building blocks in pharmaceuticals and organic chemistry (Roncali (1992) Chem Rev 92: 711-738). Many different thiophene compounds are naturally produced in plant roots, especially in plants of the Tagetes genus (Jacobs et al., 1995). These compounds include alpha-terthienyl, which appears to be an effective pesticide against a wide variety of organisms (Nivsarkar, Cherian, and Padh (2001) Current Science 81: 667-672).
The enzymes involved in microbial degradation of thiophene-2-carboxylate (T2C) are not fully characterized. However, the pathway shown on the left below has been documented for multiple bacterial species, and Aquamicrobium defluvii NKK has been found to use it under both aerobic and anaerobic conditions (Bambauer et al., 1998; Cripps, 1973). In this pathway, T2C is ligated to CoA, oxidized, and then undergoes ring opening with the subsequent loss of sulfide. Hydrolysis releases the intermediary metabolite, 2-oxoglutarate, from the CoA. T2C-CoA thioesterase activity, which regenerates T2C from T2C-CoA, has also been detected (Bambauer et al., 1998).
A separate T2C degradation pathway (shown on the right) that does not support growth was described in a photosynthetic bacterium named strain H45-2 (Tanaka, H. et al. (1982) Agric. Biol. Chem. 46:1429-1438). Cells grown photosynthetically and anaerobically on benzoate or succinate transformed T2C to tetrahydrothiophene-2-carboxylate (major product of benzoate-grown cells) and 3-hydroxytetrahydrothiophene-2-carboxylate (major product of succinate-grown cells).
Organisms known to start this pathway: Aquamicrobium defluvii NKK; Escherichia coli K-12; Flavobacterium sp.; Rhodococcus sp.; strain H45-2; Vibrio sp. YC1; Xanthobacter tagetidis.

Reactions in order from the starting compound:
1. Thiophene-2-carboxylate + ATP + CoASH => Thiophene-2-carboxyl-CoA + AMP + PPi; catalysed by thiophene-2-carboxylate-CoA ligase (EC 6.2.1.-); reference: Bambauer A, Rainey FA, Stackebrandt E, Winter J. Arch Microbiol (1998) 169(4): 293-302.
2. Thiophene-2-carboxylate + 4H+ + 4e- => Tetrahydrothiophene-2-carboxylate; catalysed by no enzyme named; reference: Tanaka, H., Maeda, H., Suzuki, H., Kamibayashi, A., and Tonomura, K. (1982). Metabolism of thiophene-2-carboxylate by a photosynthetic bacterium. Agricultural and Biological Chemistry, 46(6), 1429-1438.
3. Thiophene-2-carboxylate + 2H+ + 2e- + H2O => 3-Hydroxytetrahydrothiophene-2-carboxylate; catalysed by no enzyme named; reference: Tanaka, H., Maeda, H., Suzuki, H., Kamibayashi, A., and Tonomura, K. (1982). Metabolism of thiophene-2-carboxylate by a photosynthetic bacterium. Agricultural and Biological Chemistry, 46(6), 1429-1438.
4. Thiophene-2-carboxyl-CoA + O2 + 2H+ + 2e- => 5-Oxo-4,5-dihydrothiophene-2-carboxyl-CoA + H2O; catalysed by thiophene-2-carboxyl-CoA monooxygenase (EC 1.14.99.35); rule bt0324: Thiophene-2-carboxyl-CoA to 5-Oxo-4,5-dihydrothiophene-2-carboxyl-CoA; reference: Bambauer A, Rainey FA, Stackebrandt E, Winter J. Arch Microbiol (1998) 169(4): 293-302.
5. 5-Oxo-4,5-dihydrothiophene-2-carboxyl-CoA + OH- => (2Z)-5-Carboxy-2-sulfanylpent-2-enoyl-CoA; catalysed by thiolester hydrolase (EC 3.1.2.-); rule bt0325: Thioester to Thiol + Carboxylate; reference: Bambauer A, Rainey FA, Stackebrandt E, Winter J. Arch Microbiol (1998) 169(4): 293-302.
6. (2Z)-5-Carboxy-2-sulfanylpent-2-enoyl-CoA + OH- => 2-Oxoglutaryl-CoA + HS-; catalysed by thiol hydrolase (EC 3.13.1.-); rule bt0326: ene-Thiol CoA to Keto CoA; reference: Bambauer A, Rainey FA, Stackebrandt E, Winter J. Arch Microbiol (1998) 169(4): 293-302.
7. 2-Oxoglutaryl-CoA + OH- => 2-Oxoglutarate + CoASH; catalysed by 2-oxoglutaryl-CoA thioesterase (EC 3.1.2.-); reference: Bambauer A, Rainey FA, Stackebrandt E, Winter J. Arch Microbiol (1998) 169(4): 293-302.

Text map:
                 Thiophene-2-carboxylate                      Thiophene-2-carboxylate
                      Vibrio sp. YC1                                 strain H45-2
                     Rhodococcus sp.                                   /     \
                    Flavobacterium sp.                                /       \
                  Escherichia coli K-12                           A  /         \  B
                 Xanthobacter tagetidis                             v           v
               Aquamicrobium defluvii NKK                          /             \
                            |                                     /               \
                            |                                    v                 v
                            | thiophene-2-                 Tetrahydro-     3-Hydroxytetrahydro-
                            | carboxylate-CoA ligase        thiophene-          thiophene-
                            |                              2-carboxylate       2-carboxylate
                            |
                            v
                Thiophene-2-carboxyl-CoA
                            |
                            |
                            | thiophene-2-carboxyl-
                            | CoA monooxygenase
                            |
                            |
                            v
        5-Oxo-4,5-dihydrothiophene-2-carboxyl-CoA
                            |
                            |
                            | thiolester hydrolase
                            |
                            |
                            v
        (2Z)-5-Carboxy-2-sulfanylpent-2-enoyl-CoA
                            |
                            |
                            | thiol hydrolase
                            |
                            |
                            v
                    2-Oxoglutaryl-CoA <----- from the Furfural Pathway
                            |
                            |
                            | 2-oxoglutaryl-
                            | CoA thioesterase
                            |
                            |
                            v
                     2-Oxoglutarate
                            |
                            |
                            |
                            |
                            v
                       Intermediary
                        Metabolism
                          (KEGG)